MNXR148482: aryldialkylphosphatase

Reaction: phenol (MNXM320) + phosphatediyl group (MNXM731402) = Aryl-Dialkyl-Phosphate (MNXM739566) + H2O (WATER)
Not balanced or not checked.
Compounds:
- phenol (MNXM320; chebi:15882), C6H6O, charge 0, SMILES OC1=CC=CC=C1
- phosphatediyl group (MNXM731402; chebi:52915), HO4P*2, charge 0, SMILES [*]OP(=O)(O)O[*]
- Aryl-Dialkyl-Phosphate (MNXM739566; seedM:cpd22401), C6O4P*7, charge 0, SMILES [*]OP(=O)(O[*])OC1=C([*])C([*])=C([*])C([*])=C1[*]
- H2O (WATER; mnx:WATER), H2O, charge 0, SMILES [H]O[H]
EC numbers: 3.1.8.1 (aryldialkylphosphatase)

The same reaction in each source database:
- SABIO-RK 3715: H2O + Aryl dialkyl phosphate = Phenol + Dialkyl phosphate
